Reaction: 7-Benzyloxyquinoline (MNXM166667) + H(+) (MNXM1) + O2 (MNXM735438) + NADPH (MNXM738702) = 7-Hydroxyquinoline (MNXM166688) + benzaldehyde (MNXM371) + NADP(+) (MNXM5) + H2O (WATER)
Mass and charge balanced.

The same reaction in each source database:
- SABIO-RK: H+ + NADPH + O2 + 7-Benzyloxyquinoline = H2O + NADP+ + Benzaldehyde + 7-Hydroxyquinoline

Names: unspecific monooxygenase; quinine 3-monooxygenase
EC numbers: 1.14.14.1 (unspecific monooxygenase); 1.14.14.55 (quinine 3-monooxygenase)
Source identifiers: SABIO-RK 7086
MetaNetX MNXR133176
